A mathematical model

Compartments: C; Ca_store; EX; M; ERM

Species
- Ca_Buffer_high_aff [C]: initial 4.97219
- Ca_Buffer_high_aff_Ca [C]: initial 5.02781
- IP3R_IRBIT [C]: initial 0.01
- IP3_PH_YFP_C [C]: initial 0
- Ca_Ca_store [Ca_store]: initial 361.863
- R_M [M]: initial 15.87
- RLGbeta_M [M]: initial 0
- RL_M [M]: initial 0
- PH_YFP_C [C]: initial 0
- PH_YFP_PIP2_M [M]: initial 0
- K_C [C]: initial 100000
- KCNQ_M [M]: initial 4
- Tubby_PIP2_M [M]: initial 0
- KCNQ_PIP2_M [M]: initial 0
- K_EX [EX]: initial 0
- boundPIP2_M [M]: initial (( - 1.0 + foldPIP2) * PIP2_M)
- Ca_Buffer_low_aff_Ca [C]: initial 1.83664
- P4M_dom_C [C]: initial 0
- Ca_Fura2_C [C]: initial 0
- IP3_LibraVIII_C [C]: initial 0
- GaGDP_PLC_M [M]: initial 0
- noninactiveIP3R [ERM]: initial 1
- OxoM_conc_EX [EX]: initial 10
- GaGTP_M [M]: initial 0
- inactiveIP3R [ERM]: initial 0
- LibraVIII_C [C]: initial 0
- Gbeta_M [M]: initial 0
- Fura2_C [C]: initial 0
- DAG_M [M]: initial 13
- C1_dom_C [C]: initial 0
- G_GDP_M [M]: initial 40
- RG_GDP_M [M]: initial 0
- PI_M [M]: initial 226975
- PA_2AG_M [M]: initial 0
- Ca_C [C]: initial 0.101
- PIP2_M [M]: initial 3232
- PI4P_M [M]: initial 4540
- GaGTP_PLC_M [M]: initial 0
- Palk_C1 [C]: initial 1
- RLG_GDP_M [M]: initial 0
- Ga_GDP_M [M]: initial 0
- PLC_M [M]: initial 3.12
- IP3_C [C]: initial 0.02
- Tubby_C [C]: initial 0
- Palk_O4 [C]: initial 0
- RGbeta_M [M]: initial 0
- C1_DAG_M [M]: initial 0
- Palk_C2 [C]: initial 0
- Palk_C3 [C]: initial 0
- Ca_Buffer_low_aff [C]: initial 18.1634
- IP3R_IP3 [C]: initial 0
- oxoM_EX [EX]: initial 0
- P4M_PI4P_M [M]: initial 0

Reactions
1. PIP2_buffering: PIP2_M [M] <=> boundPIP2_M [M]
   rate = ((Kf * PIP2_M) - (Kr * boundPIP2_M))
   with Kf = (( - 1.0 + foldPIP2) * speed_buffering) s-1, Kr = speed_buffering s-1, speed_buffering = 1000 s-1
   in M
2. G2: RL_M [M] + G_GDP_M [M] <=> RLG_GDP_M [M]
   rate = (((Kf * RL_M) * G_GDP_M) - (Kr * RLG_GDP_M))
   with Kf = KfG2 um2.s-1.molecules-1, Kr = KrG2 s-1
   in M
3. r24: Palk_C2 [C] <=> Palk_O4 [C]
   rate = ((Kf * Palk_C2) - (Kr * Palk_O4))
   with Kf = q24 s-1, Kr = q42 s-1, q24 = (7.84 * perms2pers) s-1, q42 = (3.6 * perms2pers) s-1
   in C
4. L2beta: oxoM_EX [EX] + RGbeta_M [M] <=> RLGbeta_M [M]
   rate = (((Kf * oxoM_EX) * RGbeta_M) - (Kr * RLGbeta_M))
   with Kf = KfL2 s-1.uM-1, Kr = KrL2 s-1
   in M
5. IP3R_IP3_binding: IP3_C [C] + IP3R_IRBIT [C] <=> IP3R_IP3 [C]
   rate = (((Kf * IP3_C) * IP3R_IRBIT) - (Kr * IP3R_IP3))
   with Kf = (speed_IP3_IRBIT * KD_IP3_IP3R_IRBIT) s-1.uM-1, Kr = (speed_IP3_IRBIT * KD_IP3R_IRBIT) s-1, speed_IP3_IRBIT = 1 uM-1.s-1, KD_IP3_IP3R_IRBIT = 0.1 uM, KD_IP3R_IRBIT = 0.5 uM
   in C
6. NE_RLG: RLG_GDP_M [M] <=> RLGbeta_M [M] + GaGTP_M [M]
   rate = (Kf * RLG_GDP_M)
   with Kf = 0.65 s-1
   in M
7. Oxo_appl: OxoM_conc_EX [EX] <=> oxoM_EX [EX]
   rate = ((Kf * OxoM_conc_EX) - (Kr * oxoM_EX))
   with Kf = (50.0 * (t > start) * (t < end)) s-1, Kr = (50.0 * (t > end)) s-1
   in EX
8. L1: oxoM_EX [EX] + R_M [M] <=> RL_M [M]
   rate = (((Kf * oxoM_EX) * R_M) - (Kr * RL_M))
   with Kf = KfL1 s-1.uM-1, Kr = KrL1 s-1
   in M
9. DAGPase: DAG_M [M] <=> PA_2AG_M [M]
   rate = (Kf * DAG_M)
   with Kf = 0.2 s-1
   in M
10. PH_YFP_PIP2: PIP2_M [M] + PH_YFP_C [C] <=> PH_YFP_PIP2_M [M]
   rate = (((Kf * PIP2_M) * PH_YFP_C) - (Kr * PH_YFP_PIP2_M))
   with Kf = speed_PH_PIP2 s-1.uM-1, Kr = (KD_PH_PIP2 * speed_PH_PIP2) s-1
   in M
11. PLCassoc: PLC_M [M] + GaGTP_M [M] <=> GaGTP_PLC_M [M]
   rate = (((Kf * PLC_M) * GaGTP_M) - (Kr * GaGTP_PLC_M))
   with Kf = 1 um2.s-1.molecules-1, Kr = 0 s-1
   in M
12. IP3deg_Palk: IP3_C [C] => (nothing)
   modifier: Ca_C [C]
   rate = (Kf * IP3_C)
   with Kf = (r_Palk_IP3ase * (k5P + (k3K * Ca_C * Ca_C / ((Ca_C * Ca_C) + (kdeg * kdeg))))) s-1, Kr = 0 uM.s-1, k3K = 40 s-1, r_Palk_IP3ase = 0 1, k5P = 0.005 s-1, kdeg = 0.4 uM
   in C
13. Tubby_PIP2: Tubby_C [C] + PIP2_M [M] <=> Tubby_PIP2_M [M]
   rate = (((Kf * Tubby_C) * PIP2_M) - (Kr * Tubby_PIP2_M))
   with Kf = speed_Tubby_PIP2 s-1.uM-1, Kr = (KD_Tubby_PIP2 * speed_Tubby_PIP2) s-1
   in M
14. reconstitution: Gbeta_M [M] + Ga_GDP_M [M] <=> G_GDP_M [M]
   rate = (Kf * Gbeta_M * Ga_GDP_M)
   with Kf = 1 um2.molecules-1.s-1
   in M
15. VSP: PIP2_M [M] <=> PI4P_M [M]
   rate = ((Kf * PIP2_M) - (Kr * PI4P_M))
   with Kf = (kVSP * foldPIP2) s-1, Kr = 0 s-1, kVSP = (VSPmax / (1.0 + exp((1.5 * qKT * (V - Vhalf))))) s-1, Vhalf = 0.1 V, V = (Vhold + (( - Vhold + Vstep) * (t > VSP_start) * (t < VSP_end))) V, VSPmax = 0 s-1, qKT = -40.5898 A.s3.kg-1.m-2, VSP_end = 42 s, Vstep = 0.1 V, Vhold = -0.06 V, VSP_start = 40 s
   in M
16. r12: Palk_C1 [C] <=> Palk_C2 [C]
   modifier: IP3_C [C]
   rate = ((Kf * Palk_C1) - (Kr * Palk_C2))
   with Kf = (q12 * perms2pers) s-1, Kr = (q21 * perms2pers) s-1, q12 = 0.74 1, q21 = ((VP21 / (1.0 + (kp21 * (IP3_nM ^ 3.0)))) + bp21) 1, VP21 = 0.0949 1, IP3_nM = (IP3_C * uM2nM) 1, bp21 = 0.11 1, kp21 = 5e-10 1
   in C
17. PIP2hydr: PIP2_M [M] <=> IP3_C [C] + DAG_M [M]
   modifier: GaGTP_PLC_M [M] (raises the rate)
   rate = (PIP2_M * (PLC_basal + (K_plc * foldPIP2 * GaGTP_PLC_M)))
   in M
18. GTPase_GaP: GaGTP_PLC_M [M] <=> GaGDP_PLC_M [M]
   rate = (15.0 * GaGTP_PLC_M)
   in M
19. Cabind_Fura2: Ca_C [C] + Fura2_C [C] <=> Ca_Fura2_C [C]
   rate = (((Kf * Ca_C) * Fura2_C) - (Kr * Ca_Fura2_C))
   with Kf = speed_Ca_Fura2 s-1.uM-1, Kr = (speed_Ca_Fura2 * kd_Fura2) s-1, speed_Ca_Fura2 = 10 uM-1.s-1, kd_Fura2 = 0.145 uM
   in C
20. h_reaction_IP3Rinactivation: noninactiveIP3R [ERM] <=> inactiveIP3R [ERM]
   modifier: Ca_C [C]
   rate = - ((KD_inh_Ca_IP3R - ((Ca_C + KD_inh_Ca_IP3R) * h)) * Kon_Ca_IP3R)
   with KD_inh_Ca_IP3R = 0.2 uM, Kon_Ca_IP3R = 2.7 molecules.s-1.um-2.uM-1
   in ERM
21. PIP5K_5Pase: PI4P_M [M] <=> PIP2_M [M]
   rate = ((Kf * PI4P_M) - (Kr * PIP2_M))
   with Kf = (foldPIP2 * k5K_rest) s-1, Kr = (0.028 * foldPIP2) s-1, k5K_rest = 0.02 s-1
   in M
22. IP3_LibraVIII: IP3_C [C] + LibraVIII_C [C] <=> IP3_LibraVIII_C [C]
   rate = (((Kf * IP3_C) * LibraVIII_C) - (Kr * IP3_LibraVIII_C))
   with Kf = speed_LibraVIII s-1.uM-1, Kr = (speed_LibraVIII * KD_LibraVIII) s-1, speed_LibraVIII = 1 uM-1.s-1, KD_LibraVIII = 0.5 uM
   in C
23. C1bindDAG: DAG_M [M] + C1_dom_C [C] <=> C1_DAG_M [M]
   rate = (((Kf * DAG_M) * C1_dom_C) - (Kr * C1_DAG_M))
   with Kf = speed_DAG_C1 s-1.uM-1, Kr = (KD_DAG_C1 * speed_DAG_C1) s-1
   in M
24. IP3Pase_KVH: IP3_C [C] => (nothing)
   rate = (K_IP3ase * IP3_C)
   with K_IP3ase = (0.13 * r_FDH_IP3ase) s-1, r_FDH_IP3ase = 1 s-1
   in C
25. G2beta: Gbeta_M [M] + RL_M [M] <=> RLGbeta_M [M]
   rate = (((Kf * Gbeta_M) * RL_M) - (Kr * RLGbeta_M))
   with Kf = KfG2 um2.s-1.molecules-1, Kr = KrG2 s-1
   in M
26. PLC_on_PI4P: PI4P_M [M] <=> DAG_M [M]
   modifier: GaGTP_PLC_M [M] (raises the rate)
   rate = (PI4P_M * PLC_efficiency_PIP * (PLC_basal + (GaGTP_PLC_M * K_plc)))
   with PLC_efficiency_PIP = 1 1
   in M
27. L2: oxoM_EX [EX] + RG_GDP_M [M] <=> RLG_GDP_M [M]
   rate = (((Kf * oxoM_EX) * RG_GDP_M) - (Kr * RLG_GDP_M))
   with Kf = KfL2 s-1.uM-1, Kr = KrL2 s-1
   in M
28. PI4K: PI_M [M] <=> PI4P_M [M]
   rate = ((Kf * PI_M) - (Kr * PI4P_M))
   with Kf = (foldPIP2 * K4_rest) s-1, Kr = 0 s-1, K4_rest = 0.0008 s-1
   in M
29. Ca_Buffering_low_aff: Ca_Buffer_low_aff [C] + Ca_C [C] <=> Ca_Buffer_low_aff_Ca [C]
   rate = (((Kf * Ca_Buffer_low_aff) * Ca_C) - (Kr * Ca_Buffer_low_aff_Ca))
   with Kf = speed_Ca_Buffer_low_aff s-1.uM-1, Kr = (speed_Ca_Buffer_low_aff * KD_Ca_Buffer_low_aff) s-1, speed_Ca_Buffer_low_aff = 10 s-1.uM-1, KD_Ca_Buffer_low_aff = 1 uM
   in C
30. G1: G_GDP_M [M] + R_M [M] <=> RG_GDP_M [M]
   rate = (((Kf * G_GDP_M) * R_M) - (Kr * RG_GDP_M))
   with Kf = KfG1 um2.s-1.molecules-1, Kr = KrG1 s-1
   in M
31. NE_RG: RG_GDP_M [M] <=> GaGTP_M [M] + RGbeta_M [M]
   rate = ((Kf * RG_GDP_M) - ((Kr * GaGTP_M) * RGbeta_M))
   with Kf = 1.5e-05 s-1, Kr = 0 um2.s-1.molecules-1
   in M
32. NE_G: G_GDP_M [M] <=> Gbeta_M [M] + GaGTP_M [M]
   rate = ((Kf * G_GDP_M) - ((Kr * Gbeta_M) * GaGTP_M))
   with Kf = 1.5e-05 s-1, Kr = 0 um2.s-1.molecules-1
   in M
33. PI4Pase: PI4P_M [M] <=> PI_M [M]
   rate = ((Kf * PI4P_M) - (Kr * PI_M))
   with Kf = 0.12 s-1, Kr = 0 s-1
   in M
34. P4M_bind_PI4P: P4M_dom_C [C] + PI4P_M [M] <=> P4M_PI4P_M [M]
   rate = (((Kf * P4M_dom_C) * PI4P_M) - (Kr * P4M_PI4P_M))
   with Kf = speed_P4M_PI4P s-1.uM-1, Kr = (KD_P4M_PI4P * speed_P4M_PI4P) s-1, speed_P4M_PI4P = 1 s-1.uM-1, KD_P4M_PI4P = 1.5 uM
   in M
35. Ca_Buffering_high_aff: Ca_Buffer_high_aff [C] + Ca_C [C] <=> Ca_Buffer_high_aff_Ca [C]
   rate = (((Kf * Ca_Buffer_high_aff) * Ca_C) - (Kr * Ca_Buffer_high_aff_Ca))
   with Kf = speed_Ca_high_aff s-1.uM-1, Kr = (speed_Ca_high_aff * KD_Ca_high_aff) s-1, speed_Ca_high_aff = 10 s-1.uM-1, KD_Ca_high_aff = 0.1 uM
   in C
36. r23: Palk_C2 [C] <=> Palk_C3 [C]
   modifiers: IP3_C [C], Ca_C [C]
   rate = ((Kf * Palk_C2) - (Kr * Palk_C3))
   with Kf = (q23 * perms2pers) s-1, Kr = (q32 * perms2pers) s-1, q23 = (alpha23 * p23 * P23) 1, q32 = (alpha32 * p32 * P32) 1, p32 = (((V32 / ((k32 ^ 3.0) + (Ca_nM ^ 3.0))) + b32) * ((Vm32 * (Ca_nM ^ 7.0) / ((km32 ^ 7.0) + (Ca_nM ^ 7.0))) + bm32)) 1, P32 = ((VP32 * (IP3_nM ^ 3.0) / (1.0 + (kp32 * (IP3_nM ^ 3.0)))) + bp32) 1, alpha32 = 50 1, VP32 = 3e-12 1, IP3_nM = (ip3_Palk_scale_factor * IP3_C * uM2nM) 1, bp32 = 0 1, kp32 = 1.5e-10 1, b32 = 0.005 1, km32 = 150 1, V32 = 7e+06 1, bm32 = 0.03 1, k32 = 520 1, Ca_nM = (Ca_C * uM2nM) 1, Vm32 = 1.06 1, p23 = (a23 - (((V23 / ((k23 ^ 2.0) + (Ca_nM ^ 2.0))) + b23) * ((Vm23 * (Ca_nM ^ 5.0) / ((km23 ^ 5.0) + (Ca_nM ^ 5.0))) + bm23))) 1, P23 = ((VP23 / (1.0 + (kp23 * (IP3_nM ^ 3.0)))) + bp23) 1, alpha23 = 1000 1, bp23 = 0.001 1, VP23 = 0.162 1, kp23 = 5e-09 1, Vm23 = 0.3545 1, km23 = 72 1, b23 = 2.2 1, bm23 = 0.042 1, a23 = 0.977517 1, V23 = 1.08e-06 1, k23 = 2000 1, ip3_Palk_scale_factor = 1 1
   in C
37. PLCdiss: GaGDP_PLC_M [M] <=> PLC_M [M] + Ga_GDP_M [M]
   rate = ((Kf * GaGDP_PLC_M) - ((Kr * PLC_M) * Ga_GDP_M))
   with Kf = 0.71 s-1, Kr = 0 um2.s-1.molecules-1
   in M
38. GTPase_Ga: GaGTP_M [M] <=> Ga_GDP_M [M]
   rate = (Kf * GaGTP_M)
   with Kf = 0.026 s-1
   in M
39. PH_YFP_IP3: PH_YFP_C [C] + IP3_C [C] <=> IP3_PH_YFP_C [C]
   rate = (((Kf * PH_YFP_C) * IP3_C) - (Kr * IP3_PH_YFP_C))
   with Kf = speed_PH_IP3 s-1.uM-1, Kr = (KD_PH_IP3 * speed_PH_IP3) s-1
   in C
40. PIP2bindKCNQ: KCNQ_M [M] + PIP2_M [M] <=> KCNQ_PIP2_M [M]
   rate = ((Kf * PIP2_M * KCNQ_M) - (Kr * KCNQ_PIP2_M))
   with Kr = (KD_PIP2_KCNQ * Kf) s-1, Kf = speed_PIP2_KCNQ um2.molecules-1.s-1, KD_PIP2_KCNQ = KA_PIP2_KCNQ molecules.um-2, KA_PIP2_KCNQ = 2000 molecules.um-2, speed_PIP2_KCNQ = 0.05 um2.molecules-1.s-1
   in M
41. NE_GaP: GaGDP_PLC_M [M] <=> GaGTP_PLC_M [M]
   rate = (4.7 * GaGDP_PLC_M)
   in M
42. G1beta: Gbeta_M [M] + R_M [M] <=> RGbeta_M [M]
   rate = (((Kf * Gbeta_M) * R_M) - (Kr * RGbeta_M))
   with Kf = KfG1 um2.s-1.molecules-1, Kr = KrG1 s-1
   in M
43. SERCA_Palk: Ca_C [C] <=> Ca_Ca_store [Ca_store]
   rate = (Palk_Vserca * r_Palk * (Ca_C ^ 2.0) / ((Kserca ^ 2.0) + (Ca_C ^ 2.0)))
   with Palk_Vserca = 1e-12 uM.um.s-1, Kserca = 0.4 uM
   in ERM
44. leak_Palk: Ca_C [C] <=> Ca_Ca_store [Ca_store]
   rate = - (r_Palk * Palk_ker * (Ca_Ca_store - Ca_C))
   with Palk_ker = 0.0001554 um.s-1
   in ERM
45. SERCA_flux_KVH: Ca_C [C] <=> Ca_Ca_store [Ca_store]
   rate = (r_KVH * vP * (Ca_C ^ 2.0) / ((kP ^ 2.0) + (Ca_C ^ 2.0)))
   with kP = 1.3 uM, vP = 1 uM.um.s-1
   in ERM
46. IP3R_flux_KVH: Ca_C [C] <=> Ca_Ca_store [Ca_store]
   modifiers: IP3R_IP3 [C], IP3R_IRBIT [C], IP3_C [C]
   rate = - (r_KVH * Jmax2 * pow((IP3R_IP3 / (IP3R_IP3 + IP3R_IRBIT)),4.0) * (1.0 - (Ca_C / Ca_Ca_store)) * pow((h * IP3_C * Ca_C / (IP3_C + KD_IP3_IP3R) / (Ca_C + KD_act_Ca_IP3R)),3.0))
   with Jmax2 = 80 uM.um.s-1, r_KVH = 1
   in ERM
47. KCNQ2/3: K_EX [EX] <=> K_C [C]
   modifier: KCNQ_PIP2_M [M]
   rate = 0.0
   with carrierValence = 1 1, Popen = 0.5 1, surface = 1500 um2, drivingf = 0.055 V, Hill_gating = 2 1, conductance = 6.5 1.0E-12 S
   in M
48. ER_leak_flux_KVH: Ca_C [C] <=> Ca_Ca_store [Ca_store]
   rate = - (r_KVH * vL * (1.0 - (Ca_C / Ca_Ca_store)) * r_KVH)
   with vL = 0.006 uM.um.s-1
   in ERM
49. RyR_Palk: Ca_C [C] <=> Ca_Ca_store [Ca_store]
   rate = - (r_Palk * Palk_kRyR * PRyR * (Ca_Ca_store - Ca_C))
   with Palk_kRyR = 0.01 um.s-1, PRyR = (winf * (1.0 + ((Ca_C ^ 3.0) / (Kb ^ 3.0))) / (1.0 + ((Ka ^ 4.0) / (Ca_C ^ 4.0)) + ((Ca_C ^ 3.0) / (Kb ^ 3.0)))) 1, Ka = 0.372 uM, Kb = 0.636 uM, winf = ((1.0 + ((Ka ^ 4.0) / (Ca_C ^ 4.0)) + ((Ca_C ^ 3.0) / (Kb ^ 3.0))) / (1.0 + (1.0 / Kc) + ((Ka ^ 4.0) / (Ca_C ^ 4.0)) + ((Ca_C ^ 3.0) / (Kb ^ 3.0)))) 1, Kc = 0.0057 1
   in ERM
50. IP3R_Palk: Ca_C [C] <=> Ca_Ca_store [Ca_store]
   modifier: Palk_O4 [C]
   rate = - (r_Palk * Palk_kIP3R * Palk_O4 * removeuM * (Ca_Ca_store - Ca_C))
   with Palk_kIP3R = 0.04 um.s-1
   in ERM

Parameters
KfL1 = (KrL1 / KL1) uM-1.s-1; KrL1 = 5.55556 s-1; KfG1 = (0.1 * KfG2) um2.molecules-1.s-1; KfG2 = 0.0026666 um2.molecules-1.s-1; KrG2 = 0.68 s-1; KfL2 = KfL1 uM-1.s-1; KrL2 = (KL2 * KfL2) s-1; allRL = (RL_M + RLG_GDP_M + RLGbeta_M) molecules.um-2; KrG1 = (KfG1 * KG1) s-1; alpha = 100 1; KL1 = 2 uM; KL2 = (KL1 / alpha) uM
KG1 = (KG2 * alpha) molecules.um-2; KG2 = (KrG2 / KfG2) molecules.um-2; allRGbeta = (RG_GDP_M + RLG_GDP_M + RLGbeta_M + RGbeta_M) molecules.um-2; allGabg = (G_GDP_M + RG_GDP_M + RLG_GDP_M) molecules.um-2; allGaPLC = (GaGTP_PLC_M + GaGDP_PLC_M) molecules.um-2; allPIP2M = (PIP2_M + KCNQ_PIP2_M + PH_YFP_PIP2_M + boundPIP2_M) molecules.um-2; allPH_cytoplasm = (PH_YFP_C + IP3_PH_YFP_C) uM; speed_PH_PIP2 = 1 uM-1.s-1; KD_PH_PIP2 = 2 uM; speed_PH_IP3 = 10 uM-1.s-1; KD_PH_IP3 = 0.1 uM; K_plc = 0.3 um2.molecules-1.s-1
PLC_basal = 0 s-1; start = 100 s; end = 120 s; foldPIP2 = 3 1; KD_act_Ca_IP3R = 0.2 uM; KD_IP3_IP3R = 0.1 uM; IP3R = pow((h * IP3_C * Ca_C / (IP3_C + KD_IP3_IP3R) / (Ca_C + KD_act_Ca_IP3R)),3.0) 1; KD_DAG_C1 = 0.2 uM; speed_DAG_C1 = 10 uM-1.s-1; activePKC = (DAG_M * PIP2_M / ((DAG_M + (1000.0 * KD_DAG_C1)) * (PIP2_M + (1000.0 * KD_PH_PIP2)))) 1; h = (noninactiveIP3R / (noninactiveIP3R + inactiveIP3R)) 1; stim_4k = (stim_4k_max / (1.0 + exp( - (277.77777777777777 * ( - 0.0175 + OxoMforKinases))))) s-1
stim_4k_max = 0.0023647 s-1; stim_5K_max = 0.1819 s-1; stim_5k = (stim_5K_max / (1.0 + exp( - (277.77777777777777 * ( - 0.0175 + OxoMforKinases))))) s-1; tau_stim_onset = 1 s; tau_stim_recovery = 5 s; k5k_base = 0.0181 s-1; OxoMforKinases = 0 uM; all_IP3 = (IP3_C + IP3_LibraVIII_C + IP3_PH_YFP_C) uM; r_FDH = 1 1; r_Palk = 0 1; perms2pers = 1000 s-1; uM2nM = 1000 uM-1
removeuM = 1 uM-1; KD_OSBP_PI4P = 0.2 uM; speed_OSBP_PI4P = 10 uM-1.s-1; speed_Tubby_PIP2 = 1 uM-1.s-1; KD_Tubby_PIP2 = 1.5 uM; r_KVH = 1

This is hillelab: KruseVivasTraynorKaplanHille_PI-metabolism_SCG_2015 (Virtual Cell model, repository virtualcell/vcdb).



cloned from 'FalkenburgerDicksonHille2013_original' owned by user hillelab
cloned from 'FDH2011' owned by user bfalken
model published as Falkenburger, Jensen, Hille, Journal of General Physiology, Feb. 2010. 
Application of Oxo-M is from t=100-130 s.
Activation of VSP is from t =100-102 s.